acyl-CoA hydrolysis (MetaCyc pathway; reactions matched in BKMS-react)

1. 2,3,4-saturated fatty acyl CoA + H2O = 2,3,4-saturated fatty acid + coenzyme A + H+
   enzyme: acyl-CoA hydrolase (EC 3.1.2.20) [Saccharomyces cerevisiae S288C ATF1; Escherichia coli K-12 tesB, yigI; Arabidopsis thaliana CNTE1, ACH2]
   note: natural substrates, generic
   ids: MetaCyc THIOESTER-RXN
Gene names in square brackets are Swiss-Prot proteins with that EC number.